A human disease entry

[Genes]
(NPHP1) NPHP1 (nephrocystin 1)
(NPHP2) INVS (inversin)
(NPHP3) NPHP3 (nephrocystin 3)
(NPHP4) NPHP4 (nephrocystin 4)
(NPHP5/SLSN5) IQCB1 (IQ motif containing B1)
(NPHP6/SLSN6) CEP290 (centrosomal protein 290)
(NPHP7) GLIS2 (GLIS family zinc finger 2)
(NPHP9) NEK8 (NIMA related kinase 8)
(NPHP10/SLSN7) SDCCAG8 (SHH signaling and ciliogenesis regulator SDCCAG8)
(NPHP11) TMEM67 (transmembrane protein 67)
(NPHP12) TTC21B (tetratricopeptide repeat domain 21B)
(NPHP13) WDR19 (WD repeat domain 19)
(NPHP14) ZNF423 (zinc finger protein 423)
(NPHP15) CEP164 (centrosomal protein 164)
(NPHP16) ANKS6 (ankyrin repeat and sterile alpha motif domain containing 6)
(NPHP18) CEP83 (centrosomal protein 83)
(NPHP19) DCDC2 (doublecortin domain containing 2)
(NPHP20) MAPKBP1 (mitogen-activated protein kinase binding protein 1)
(NPHPL1) XPNPEP3 (X-prolyl aminopeptidase 3)
(NPHPL2) SLC41A1 (solute carrier family 41 member 1)

This disease is Nephronophthisis.
KEGG disease H00537
Category: Congenital malformation

Nephronophthisis (NPH) is an inherited disorder characterized by many features including irregular tubular basement membrane, tubular cyst formation, and interstitial cell infiltration with fibrosis. The outcome of these diseases is end-stage renal disease. Multiple signaling pathways are altered because of mutated cilia genes.

[Subgroups]
Senior-Loken syndrome (SLSN)

[Classification]
Human diseases in ICD-11 classification > 16 Diseases of the genitourinary system > Diseases of the urinary system > Cystic or dysplastic kidney disease > GB83  Nephronophthisis

[Cross-references]
ICD-11: GB83
MeSH: C537699 C564640
OMIM: 256100 602088 604387 606966 611498 613824 613550 613820 614377 614844 614845 615382 615862 616217 617271 613159 619468

[References]
Bergmann C. Educational paper: ciliopathies. Eur J Pediatr 171:1285-300 (2012) doi:10.1007/s00431-011-1553-z
Hildebrandt F and Omram H. New insights: nephronophthisis-medullary cystic kidney disease. Pediatr Nephrol 16:168-76 (2001) doi:10.1007/s004670000518
Wolf MT and Hildebrandt F. Nephronophthisis. Pediatr Nephrol 26:181-94 (2011) doi:10.1007/s00467-010-1585-z
Stokman M et al. Nephronophthisis GeneReviews (1993)
Hildebrandt F et al. A novel gene encoding an SH3 domain protein is mutated in nephronophthisis type 1. Nat Genet 17:149-53 (1997) PMID:9326933 [NPHP1]
Otto EA et al. Mutations in INVS encoding inversin cause nephronophthisis type 2, linking renal cystic disease to the function of primary cilia and left-right axis  determination. Nat Genet 34:413-20 (2003) PMID:12872123 [NPHP2]
Olbrich H et al. Mutations in a novel gene, NPHP3, cause adolescent nephronophthisis, tapeto-retinal degeneration and hepatic fibrosis. Nat Genet 34:455-9 (2003) PMID:12872122 [NPHP3]
Mollet G et al. The gene mutated in juvenile nephronophthisis type 4 encodes a novel protein that interacts with nephrocystin. Nat Genet 32:300-5 (2002) PMID:12244321 [NPHP4]
Otto EA et al. Nephrocystin-5, a ciliary IQ domain protein, is mutated in Senior-Loken syndrome and interacts with RPGR and calmodulin. Nat Genet 37:282-8 (2005) PMID:15723066 [NPHP5]
Sayer JA et al. The centrosomal protein nephrocystin-6 is mutated in Joubert syndrome and activates transcription factor ATF4. Nat Genet 38:674-81 (2006) PMID:16682973 [NPHP6]
Attanasio M et al. Loss of GLIS2 causes nephronophthisis in humans and mice by increased apoptosis and fibrosis. Nat Genet 39:1018-24 (2007) PMID:17618285 [NPHP7]
Otto EA et al. NEK8 mutations affect ciliary and centrosomal localization and may cause nephronophthisis. J Am Soc Nephrol 19:587-92 (2008) PMID:18199800 [NPHP9]
Otto EA et al. Candidate exome capture identifies mutation of SDCCAG8 as the cause of a retinal-renal ciliopathy. Nat Genet 42:840-50 (2010) PMID:20835237 [NPHP10]
Otto EA et al. Hypomorphic mutations in meckelin (MKS3/TMEM67) cause nephronophthisis with liver fibrosis (NPHP11). J Med Genet 46:663-70 (2009) PMID:19508969 [NPHP11]
Davis EE et al. TTC21B contributes both causal and modifying alleles across the ciliopathy spectrum. Nat Genet 43:189-96 (2011) PMID:21258341 [NPHP12]
Bredrup C et al. Ciliopathies with Skeletal Anomalies and Renal Insufficiency due to Mutations in the IFT-A Gene WDR19. Am J Hum Genet 89:634-43 (2011) PMID:22019273 [NPHP13]
Chaki M et al. Exome capture reveals ZNF423 and CEP164 mutations, linking renal ciliopathies to DNA damage response signaling. Cell 150:533-48 (2012) PMID:22863007 [NPHP14 NPHP15]
Hoff S et al. ANKS6 is a central component of a nephronophthisis module linking NEK8 to INVS and NPHP3. Nat Genet 45:951-6 (2013) PMID:23793029 [NPHP16]
Failler M et al. Mutations of CEP83 cause infantile nephronophthisis and intellectual disability. Am J Hum Genet 94:905-14 (2014) PMID:24882706 [NPHP18]
Schueler M et al. DCDC2 mutations cause a renal-hepatic ciliopathy by disrupting Wnt signaling. Am J Hum Genet 96:81-92 (2015) PMID:25557784 [NPHP19]
Macia MS et al. Mutations in MAPKBP1 Cause Juvenile or Late-Onset Cilia-Independent Nephronophthisis. Am J Hum Genet 100:323-333 (2017) PMID:28089251 [NPHP20]
O'Toole JF et al. Individuals with mutations in XPNPEP3, which encodes a mitochondrial protein, develop a nephronophthisis-like nephropathy. J Clin Invest 120:791-802 (2010) PMID:20179356 [NPHPL1]
Hurd TW et al. Mutation of the Mg2+ transporter SLC41A1 results in a nephronophthisis-like phenotype. J Am Soc Nephrol 24:967-77 (2013) PMID:23661805 [NPHPL2]
